Pathway figure: Several lncRNAs interact with transcription factors recruiting them to their target genes (e.g
Paper: Crosstalk mechanisms between the WNT signaling pathway and long non-coding RNAs. Vasiliki Zarkou, et al. Noncoding RNA Res. 2018 Jun;3(2):42-53. PMC6096407, Fig. 1
Text mining of the figure suggests these Homo sapiens genes: RBM5-AS1, CTNNB1, TCF4

Caption: Several lncRNAs interact with transcription factors recruiting them to their target genes (e.g. RBM5-AS1) while others titrate them away from their DNA targets (e.g. CCAL).
